RPH3AL: pathway-derived functional interactions
Reactome functional interaction network. Organism: Homo sapiens.

- RPH3AL is acted on by [expression control] FOXA1.